A biochemical reaction

[Equation]
Isopentenyl diphosphate + NAD+ + H2O <=> 1-Hydroxy-2-methyl-2-butenyl 4-diphosphate + NADH + H+

[Pathways]
Terpenoid backbone biosynthesis
Metabolic pathways
Biosynthesis of secondary metabolites

Name of this reaction: isopentenyl-diphosphate:NAD+ oxidoreductase
KEGG reaction R08209

[Orthologs]
4-hydroxy-3-methylbut-2-en-1-yl diphosphate reductase (ispH, lytB, K03527): Arabidopsis HDR; E. coli ispH

[Comment]
NADP+ (see R05884)
